L-tryptophan biosynthesis in Cryptococcus neoformans (strain H99 / ATCC 208821 / CBS 10515 / FGSC 9487) (Cryptococcus neoformans var. grubii serotype A)

Class: Amino-acid biosynthesis

Sub-pathway: L-tryptophan from chorismate
Step 1 of 5: Multifunctional tryptophan biosynthesis protein, gene TRP1, UniProt P27710, EC 4.1.3.27, 4.1.1.48, 5.3.1.24
  N-(5-phospho-beta-D-ribosyl)anthranilate = 1-(2-carboxyphenylamino)-1-deoxy-D-ribulose 5-phosphate [RHEA:21540]
  1-(2-carboxyphenylamino)-1-deoxy-D-ribulose 5-phosphate + H(+) = (1S,2R)-1-C-(indol-3-yl)glycerol 3-phosphate + CO2 + H2O [RHEA:23476]
  chorismate + L-glutamine = anthranilate + pyruvate + L-glutamate + H(+) [RHEA:21732]
Step 3 of 5: Multifunctional tryptophan biosynthesis protein, gene TRP1, UniProt P27710, EC 4.1.3.27, 4.1.1.48, 5.3.1.24
  N-(5-phospho-beta-D-ribosyl)anthranilate = 1-(2-carboxyphenylamino)-1-deoxy-D-ribulose 5-phosphate [RHEA:21540]
  1-(2-carboxyphenylamino)-1-deoxy-D-ribulose 5-phosphate + H(+) = (1S,2R)-1-C-(indol-3-yl)glycerol 3-phosphate + CO2 + H2O [RHEA:23476]
  chorismate + L-glutamine = anthranilate + pyruvate + L-glutamate + H(+) [RHEA:21732]
  Function: Trifunctional enzyme bearing the Gln amidotransferase (GATase) domain of anthranilate synthase, indole-glycerolphosphate synthase, and phosphoribosylanthranilate isomerase activities.
Step 4 of 5: Multifunctional tryptophan biosynthesis protein, gene TRP1, UniProt P27710, EC 4.1.3.27, 4.1.1.48, 5.3.1.24
  N-(5-phospho-beta-D-ribosyl)anthranilate = 1-(2-carboxyphenylamino)-1-deoxy-D-ribulose 5-phosphate [RHEA:21540]
  1-(2-carboxyphenylamino)-1-deoxy-D-ribulose 5-phosphate + H(+) = (1S,2R)-1-C-(indol-3-yl)glycerol 3-phosphate + CO2 + H2O [RHEA:23476]
  chorismate + L-glutamine = anthranilate + pyruvate + L-glutamate + H(+) [RHEA:21732]
  Function: Trifunctional enzyme bearing the Gln amidotransferase (GATase) domain of anthranilate synthase, indole-glycerolphosphate synthase, and phosphoribosylanthranilate isomerase activities.
